Text mining of the figure suggests these Homo sapiens genes: VPS41

Caption: Schematic representation of the cross-talk between Pi and Zn nutrients and the potential linkers involved in the interaction between Pi and Zn nutrient homeostasis in plants. (A) the potential Pi- and Zn-deficient cis-regulatory elements present in the promoter regions of PHT1 family and ZIP family genes from plants. P1BS-motif (GNATATNC), which is the target site of PHR1 in plants, was screened in the promoter region of plant PHT1 and ZIP genes by DNA-pattern-matching analysis (http://rsat.ulb. ac.be/rsat/). The GNATATNC motif is found in the promoter region of AtZIP2 (in Arabidopsis thaliana), GmZIP2 (in Glycine max), AsZIP2 (in Astragalus sinicus), MtZIP2 (in Medicago truncatula), and LjZIP2 (in Lotus japonicus), while the promoter sequences of AtPT1 (in Arabidopsis thaliana), HvPT2 (in Hordeum vulgare), LePT3 (in Solanum lycopersicum), and LjPT5 (in Lotus japonicus) further contain the ZDRE motif (RTGTCGACAY), which is activated by the bZIP19/23 transcription factors during Zn deficiency. (B) Under Pi deficiency, the PHT1 and PHO1 genes are activated to be essential for Pi uptake and accumulation in plants through the Pi regulatory-signaling pathway (PHR1-miR399-PHO2); moreover, the ZIP2 subfamily genes, belonging to the plant ZIP gene family, are transcriptionally induced via the activated PHR1 transcription factor binding to the P1BS (GNATATNC) sequences found in the promoter regions of their genes (see A). On the other hand, Zn deficiency activates the bZIP19/23 transcription factors, and bZIP19/23-mediated Zn regulatory pathway induces the ZIP gene family transporters to promote Zn uptake and homeostasis. On the other hand, LPCAT1 (Lyso-PhosphatidylCholine AcylTransferase 1), PHT1;1, and PHO1;H3 are transcriptionally upregulated in a bZIP19/23-dependent manner during Zn deficiency. The black arrows and flat-ended lines refer to the positive and negative interactions, respectively. The red and blue arrows represent the increased and decreased element contents; accordingly, the red and blue modules indicate the activated and inhibited processes in plants.
Paper: Cross-Talks Between Macro- and Micronutrient Uptake and Signaling in Plants. Xiaoning Fan, et al. Front Plant Sci. 2021;12:663477. PMC8555580, F3
Pathway figure: Cross-Talks Between Macro- and Micronutrient Uptake and Signaling in Plants
